Pathway figure: Janus kinase/signal transducer and activator of transcription/suppressor of cytokine signalling (JAK/STAT/SOCS) axis
Paper: Translational Mini-Review Series on Th17 Cells: Induction of interleukin-17 production by regulatory T cells. B Afzali, et al. Clin Exp Immunol. 2010 Feb;159(2):120-130. PMC2810380, F2
Text mining of the figure suggests these Homo sapiens genes: STAT3, STAT4, STAT5A, JAK1, STAT2, STAT1, STAT6, JAK2, STAT5B, CISH, JAK3, TYK2

Caption: The Janus kinase/signal transducer and activator of transcription/suppressor of cytokine signalling (JAK/STAT/SOCS) axis. Cytokine engagement of their cognate receptors (a) leads to receptor dimerization, which activates JAK kinases. Activated JAKs phosphorylate the cytoplasmic tails of the receptor (b), creating docking sites for Src-homology-2 (SH2)-domain-containing proteins such as STATs (c). Docked STATs are activated by JAKs, dissociate from the receptor and dimerize (d). Dimerized STATs migrate to the nucleus and associate with specific STAT binding sites (e) and (positively or negatively) regulate expression of STAT-responsive genes, including suppressor of cytokine signalling (SOCS) proteins. SOCS proteins also contain an SH2-domain and feed back to inhibit this pathway through competition with STAT proteins for SH2-domain-docking sites (f), SH2-recruitment to the receptor cytoplasmic domain followed by JAK inhibition (g) or direct inhibition of JAK activity (h). In addition, SOCS proteins contain a SOCS box motif which contains an E3 ubiquitin–ligase complex, through which the SOCS protein can ubiquitinate JAK proteins and target them for proteosomal degradation (i).
